MNXR120525: gentisate 1,2-dioxygenase

Reaction: (2E)-3-methyl-4,6-dioxohept-2-enedioate + H(+) = 4-methylgentisate + O2
Mass and charge balanced.
Compounds:
- (2E)-3-methyl-4,6-dioxohept-2-enedioate (MNXM163950; metacycM:CPD-18273), C8H6O6, charge -2, SMILES C/C(=C\C(=O)[O-])C(=O)CC(=O)C(=O)[O-]
- H(+) (MNXM1; mnx:PROTON), H, charge 1, SMILES [H+]
- 4-methylgentisate (MNXM164086; metacycM:CPD-18272), C8H7O4, charge -1, SMILES CC1=C(O)C=C(C(=O)[O-])C(O)=C1
- O2 (MNXM735438; chebi:15379), O2, charge 0, SMILES O=O
EC numbers: 1.13.11.4 (gentisate 1,2-dioxygenase)

The same reaction in each source database:
- MetaCyc RXN-16947: 4-methylgentisate + dioxygen => (2E)-3-methyl-4,6-dioxohept-2-enedioate + H+
- ModelSEED rxn45505: O2 + 4-methylgentisate = H+ + (2E)-3-methyl-4,6-dioxohept-2-enedioate
